# Putative cryptic C4-dicarboxylate transporter dcuD (dcuD, b3227, UniProt P45428)

Organism: Escherichia coli K-12 MG1655
Location: Cell inner membrane; Multi-pass membrane protein
General function: Involved in C4-dicarboxylate transmembrane transporter activity
Specific function: May have a role in the transport of dicarboxylates from the periplasm across the inner membrane. Seems not to be essential for growth. It is likely to be a cryptic gene, as no or low expression has been found under a number of growth conditions and when tested with a large number of potential substrates

## Gene Ontology
Component: cell part; integral to membrane; intrinsic to membrane; membrane part
Function: C4-dicarboxylate transmembrane transporter activity; carboxylic acid transmembrane transporter activity; dicarboxylic acid transmembrane transporter activity; organic acid transmembrane transporter activity; substrate-specific transmembrane transporter activity; transmembrane transporter activity; transporter activity
Process: C4-dicarboxylate transport; carboxylic acid transport; dicarboxylic acid transport; establishment of localization; organic acid transport; transport

## References
PMID 9278503, PMID 15919996, PMID 16738553, PMID 10525738